Organism: Ruminococcus flavefaciens

Member: Cysteine desulfurase IscS, gene iscS, UniProt O54055, EC 2.8.1.7
  (sulfur carrier)-H + L-cysteine = (sulfur carrier)-SH + L-alanine [RHEA:43892]
  Cofactors: pyridoxal 5'-phosphate
  Location: Cytoplasm
  Evidence for the pathway: by sequence model

Pathway: iron-sulfur cluster biosynthesis (cofactor biosynthesis) in Ruminococcus flavefaciens.
